alpha-N-acetyl-neuraminate alpha-2,8-sialyltransferase (sialyltransferase 8F)
KEGG ortholog K06615
Symbol: ST8SIA6
EC: 2.4.3.-

Functional classification
- KEGG Orthology (KO) > Brite Hierarchies > Protein families: metabolism > Glycosyltransferases
- Glycosyltransferases > Terminal extension > Sialyltransferase

Genes in model organisms
- Homo sapiens (human): ST8SIA6
- Mus musculus (house mouse): St8sia6
- Rattus norvegicus (rat): St8sia6

Cross-references
- GO: 0008373
- CAZy: GT29

References
- Takashima S et al. Molecular cloning and expression of a sixth type of alpha 2,8-sialyltransferase (ST8Sia VI) that sialylates O-glycans. J Biol Chem 277:24030-8 (2002) doi:10.1074/jbc.M112367200
